# Cristacarpin
KEGG compound C10206

Properties
- Formula: C21H22O5
- Exact mass: 354.1467
- Mol weight: 354.40

Classification
- Lipids > PK  Polyketides > PK12 Flavonoids > PK1207 Pterocarpans
- Phytochemical compounds > Flavonoids > Isoflavonoids > Pterocarpans

Cross-references
- CAS: 74515-47-2
- PubChem: 12392
- ChEBI: 3917
- LIPIDMAPS: LMPK12070114
- KNApSAcK: C00002515
- J-GLOBAL: J607.235F
